# Tanzisertib (USAN)
KEGG drug D10168

## Properties
- Formula: C21H23F3N6O2
- Exact mass: 448.1835
- Mol weight: 448.4415

## Efficacy
- Antifibrotic, c-Jun N-terminal kinase inhibitor

## Targets
- JNK

## Classification
- Target-based classification of drugs > Protein kinases > Serine/threonine kinases > CMGC group > JNK

## Comment
- Treatment of idiopathic pulmonary fibrosis (IPF)

## Cross-references
- CAS: 899805-25-5
- PubChem: 135626886
- ChEMBL: CHEMBL1950289
- PDB-CCD: KBI[PDBj]
- LigandBox: D10168
